Drug: Adsorbed diphtheria-purified pertussis-tetanus combined vaccine (JP19)
KEGG drug D05356

Properties:
- Component: Bordetella pertussis defense antigen, Diphtheria toxoid, Tetanus toxoid adsorbed

Efficacy:
- Active immunization

Interactions:
- DDI search

Products:
- ADACEL (Sanofi Vaccines US)

Classification:
- Therapeutic category of drugs in Japan > 6  Agents against pathologic organisms and parasites > 63  Biological preparations > 636  Mixed biological preparations > 6361  Vaccine and toxoid mixtures
- Drugs listed in the Japanese Pharmacopoeia > Chemicals

Comment:
- Therapeutic category: 6361
- Product: D05356<JP/US>

Cross-references:
- PubChem: 17398290
